EEF1A1P19 (Homo sapiens): relations recorded in Comparative Toxicogenomics Database

EEF1A1P19 is affected by niclosamide [PMID 36318118].